Organism: Homo sapiens

Regulation collected from pathway and interaction resources:
- Signalling regulators without a cited paper, each acts on [this gene product]: AURKB [HPRD, PhosphoSite, iPTMnet]
- FOXP3 (Forkhead box protein P3) regulates transcription of [this gene product] [HTRIdb; PMID 20554955]
- Phosphorylation at Ser33 by AURKB [HPRD, PhosphoSite]
- Binding partners, no direction known: AMBRA1 [HINT, SPIKE; PMID 20562859, 35271311]; COPS6 [HINT, SPIKE; PMID 19615732, 33961781]; CUL4A [InnateDB, SPIKE; PMID 21145461, 16949367, 16964240]; CUL4B [HINT, SPIKE; PMID 26496610, 31973889, 16949367]; DDB1 [HINT, IntAct, SPIKE; PMID 16949367, 20562859, 30564455, 31686031, 31693911, 31819272, 35271311, 36824856, 38538798, 16964240]

Intercellular roles and location: intracellular

Target: DDA1
Identifier: Q9BW61
Protein name: DET1- and DDB1-associated protein 1